Reaction: Stearoyl-CoA + Ferricenium hexafluorophosphate <-> trans-Oct-2-enoyl-CoA + Ferrocene + Hexafluorophosphate (SABIO-RK)

Homo sapiens: long-chain-acyl-CoA dehydrogenase (EC 1.3.8.8), ACADL (P28330). Source: Medium-Long-Chain Chimeric Human Acyl-Coa Dehydrogenase: Medium-Chain Enzyme with the Active Center Base Arrangement of Long-Chain Acyl-CoA Dehydrogenase (PMID 8823175).
  Ferricenium hexafluorophosphate + Stearoyl-CoA => Ferrocene + trans-Oct-2-enoyl-CoA + Hexafluorophosphate; recombinant; pH 7.6, 25 °C; Vmax/Km(Stearoyl-CoA) 6.667e+05 M^-1 s^-1, concentration(Ferricenium hexafluorophosphate) 0.0002 M, Vmax 5.333 s^-1, Km(Stearoyl-CoA) 8e-06 M